MNXR191414: arsenate reductase (donor)

Reaction: arsenate + a reduced two electron carrier = arsenous acid + Acceptor + H2O
Not balanced or not checked.
EC numbers: 1.20.99.1 (arsenate reductase (donor))

The same reaction in each source database:
- MetaCyc 1.20.99.1-RXN: arsenous acid + an oxidized electron carrier + H2O <=> arsenate + a reduced two electron carrier + 2 H+
